MNXR185095: reaction in the MetaNetX namespace

Reaction: 2-methylfumaryl-CoA (MNXM1102866) + H2O2 (MNXM732620) = (2S)-methylsuccinyl-CoA (MNXM1105876) + O2 (MNXM735438)
Mass and charge balanced.
Compounds:
- 2-methylfumaryl-CoA (MNXM1102866; chebi:75635), C26H35N7O19P3S, charge -5, SMILES C/C(=C\C(=O)[O-])C(=O)SCCNC(=O)CCNC(=O)[C@H](O)C(C)(C)COP(=O)([O-])OP(=O)([O-])OC[C@H]1O[C@@H](N2C=NC3=C2N=CN=C3N)[C@H](O)[C@@H]1OP(=O)([O-])[O-]
- H2O2 (MNXM732620; chebi:16240), H2O2, charge 0, SMILES [H]OO[H]
- (2S)-methylsuccinyl-CoA (MNXM1105876; chebi:84866), C26H37N7O19P3S, charge -5, SMILES C[C@@H](CC(=O)[O-])C(=O)SCCNC(=O)CCNC(=O)[C@H](O)C(C)(C)COP(=O)([O-])OP(=O)([O-])OC[C@H]1O[C@@H](N2C=NC3=C2N=CN=C3N)[C@H](O)[C@@H]1OP(=O)([O-])[O-]
- O2 (MNXM735438; chebi:15379), O2, charge 0, SMILES O=O
EC numbers: 1.3.3.M3

The same reaction in each source database:
- MetaCyc RXN-18381: (2S)-methylsuccinyl-CoA + dioxygen => 2-methylfumaryl-CoA + hydrogen peroxide
- ModelSEED rxn43340: O2 + (2S)-Methylsuccinyl-CoA = H2O2 + Mesaconyl-CoA
